# GNAT2
Organism: Homo sapiens
Identifier: P19087
Protein name: Guanine nucleotide-binding protein G(t) subunit alpha-2

Regulation collected from pathway and interaction resources:
- SMO (Protein smoothened) activates GNAT2 [SIGNOR; PMID 16885213, 23074268]
- Signalling regulators without a cited paper, each activates GNAT2: GNB5, RGS9, RGS9BP [Wang]

Intercellular roles and location: intracellular, transmembrane